Organism: Pseudomonas aeruginosa PAO1
Location: Cytoplasmic
Specific function: ATPase activity, ATP binding

## Gene Ontology
Function: ATPase activity; ATP binding

Protein: conserved hypothetical protein (PA3070)